EC 3.4.21.1: chymotrypsin (BRENDA) (part 6 of 11)
Reaction: Preferential cleavage: Tyr-/-, Trp-/-, Phe-/-, Leu-/-

Ki (continued):
- 0.058 mM for faradiol 3-O-palmitate; Bos taurus [Rajic 2001]
- 0.06 mM for dammara-20,24-dien-3beta-ol; Bos taurus [Rajic 2001]
- 0.063 mM for taraxast-20(39)-ene-3beta,16beta-diol; Bos taurus [Rajic 2001]
- 0.065 mM for benzyloxycarbonyl-Phe-glyoxal; Bos taurus [Djurdjevic-Pahl 2002]
- 0.068 mM for taraxast-20-ene-3beta,16beta-diol; Bos taurus [Rajic 2001]
- 0.072 mM for micropeptin 478-B (at 37°C, in 50 mM Tris-HCl buffer, 100 mM NaCl, 1 mM CaCl2 and 1 mM HCl); synthetic construct [Gesner-Apter 2009]
- 0.072 mM for tirucalla-7,24-dien-3beta-ol; Bos taurus [Rajic 2001]
- 0.073 mM for tert-butyl (2S)-2-[(1-[bis[4-(sulfanylmethyl)phenoxy]phosphoryl]-2-phenylethyl)carbamoyl]pyrrolidine-1-carboxylate (in 100 mM HEPES buffer, 500 mM NaCl, pH 7.5, 9% dimethyl sulfoxide); Bos taurus [Pietrusewicz 2009]
- 0.094 mM for 2-(4-fluorophenyl)-4H-3,1-benzoxazin-4-one (pH 7.6, 30°C); Bos taurus [Marasini 2017]
- 0.1 mM for micropeptin HU1021 (at 37°C, in 50 mM Tris-HCl buffer, 100 mM NaCl, 1 mM CaCl2 and 1 mM HCl); synthetic construct [Gesner-Apter 2009]
- 0.1 mM for micropeptin HU1041 (at 37°C, in 50 mM Tris-HCl buffer, 100 mM NaCl, 1 mM CaCl2 and 1 mM HCl); synthetic construct [Gesner-Apter 2009]
- 0.1 mM for micropeptin HU1069 (at 37°C, in 50 mM Tris-HCl buffer, 100 mM NaCl, 1 mM CaCl2 and 1 mM HCl); synthetic construct [Gesner-Apter 2009]
- 0.11 mM for brein 3-O-myristate; Bos taurus [Rajic 2001]
- 0.11 mM for brein 3-O-palmitate; Bos taurus [Rajic 2001]
- 0.11 mM for urs-12-ene-3beta,16beta-diol; Bos taurus [Rajic 2001]
- 0.12 mM for maniladiol 3-O-palmitate; Bos taurus [Rajic 2001]
- 0.303 mM for 7-chloro-2-(2-fluorophenyl)-4H-3,1-benzoxazin-4-one (pH 7.6, 30°C); Bos taurus [Marasini 2017]
- 0.3363 mM for 5'-demethoxyepiexcelsin; synthetic construct [Abbasi 2009]
- 0.341 mM for 2-(3-nitrophenyl)-4H-3,1-benzoxazin-4-one (pH 7.6, 30°C); Bos taurus [Marasini 2017]
- 0.344 mM for benzyloxycarbonyl-Ala-Ala-Phe-glyoxal (at 25°C); Bos taurus [Spink 2007b]
- 0.42 mM for cycloart-24-ene-3beta-ol; Bos taurus [Rajic 2001]
- 0.75 mM for 2-oxo-2-(piperidin-1-yl)ethyl N-(tert-butoxycarbonyl)-L-phenylalaninate (in 80 mM Tris HCl buffer, pH 7.8 and 3 M CaCl2); Bos taurus [Dutta 2009]
- 1.08 mM for (Cbz-alanyl)aminomethyl boronic acid (37°C, pH 8.0); Bos taurus [Smoum 2003]
- 1.96 mM for (Cbz-phenylalanyl)aminomethyl boronic acid (37°C, pH 8.0); Bos taurus [Smoum 2003]
- 31.01 mM for 4-fluorophenylboronic acid (37°C, pH 8.0); Bos taurus [Smoum 2003]
- 9.7 mM for phenylboronic acid (37°C, pH 8.0); Bos taurus [Smoum 2003]

IC50:
- 0.00002 mM for PS-341 (at 37°C for 1 h, in 20 mM Tris buffer, pH 8.0, 0.5 mM EDTA and 0.035% SDS); Homo sapiens [Nakamura 2009]
- 0.00007 mM for MG-132 (at 37°C for 1 h, in 20 mM Tris buffer, pH 8.0, 0.5 mM EDTA and 0.035% SDS); Homo sapiens [Nakamura 2009]
- 0.00026 mM for cyanopeptolin 1027 (pH 7.5, 37°C); Bos taurus [Mazur-Marzec 2018]
- 0.00026 mM for cyanopeptolin 985 (pH 7.5, 37°C); Bos taurus [Mazur-Marzec 2018]
- 0.00028 mM for N-(tert-butoxycarbonyl)glycyl-N5-[(1R)-1-(dihydroxyboranyl)-3-methylbutyl]-N1-(naphthalen-2-ylmethyl)-L-glutamamide (at 37°C for 1 h, in 20 mM Tris buffer, pH 8.0, 0.5 mM EDTA and 0.035% SDS); Homo sapiens [Nakamura 2009]
- 0.00038 mM for N-benzoyl-L-tyrosine ethyl ester; Homo sapiens [Linington 2008]
- 0.00054 mM for N-(tert-butoxycarbonyl)glycyl-N1-benzyl-N5-[(1R)-1-(dihydroxyboranyl)-3-methylbutyl]-L-glutamamide (at 37°C for 1 h, in 20 mM Tris buffer, pH 8.0, 0.5 mM EDTA and 0.035% SDS); Homo sapiens [Nakamura 2009]
- 0.00084 mM for N-(tert-butoxycarbonyl)-L-alanyl-N5-[(1R)-1-(dihydroxyboranyl)-3-methylbutyl]-N1-(naphthalen-2-ylmethyl)-L-glutamamide (at 37°C for 1 h, in 20 mM Tris buffer, pH 8.0, 0.5 mM EDTA and 0.035% SDS); Homo sapiens [Nakamura 2009]
- 0.00147 mM for N-(tert-butoxycarbonyl)-L-phenylalanyl-N5-[(1R)-1-(dihydroxyboranyl)-3-methylbutyl]-N1-(naphthalen-2-ylmethyl)-L-glutamamide (at 37°C for 1 h, in 20 mM Tris buffer, pH 8.0, 0.5 mM EDTA and 0.035% SDS); Homo sapiens [Nakamura 2009]
- 0.0015 mM for N-(tert-butoxycarbonyl)-L-leucyl-N5-[(1R)-1-(dihydroxyboranyl)-3-methylbutyl]-N1-(naphthalen-2-ylmethyl)-L-glutamamide (at 37°C for 1 h, in 20 mM Tris buffer, pH 8.0, 0.5 mM EDTA and 0.035% SDS); Homo sapiens [Nakamura 2009]
- 0.00274 mM for N-(tert-butoxycarbonyl)glycyl-N6-[(1R)-1-(dihydroxyboranyl)-3-methylbutyl]-N-(naphthalen-2-ylmethyl)-6-oxo-L-lysinamide (at 37°C for 1 h, in 20 mM Tris buffer, pH 8.0, 0.5 mM EDTA and 0.035% SDS); Homo sapiens [Nakamura 2009]
- 0.0031 mM for cyanopeptolin 1020 (pH 7.5, 37°C); Bos taurus [Mazur-Marzec 2018]
- 0.0035 mM for cyanopeptolin 992 (pH 7.5, 37°C); Bos taurus [Mazur-Marzec 2018]
- 0.0038 mM for cyanopeptolin 978 (pH 7.5, 37°C); Bos taurus [Mazur-Marzec 2018]
- 0.00412 mM for N2-(tert-butoxycarbonyl)-N6-[(1R)-1-(dihydroxyboranyl)-3-methylbutyl]-N-(naphthalen-2-ylmethyl)-6-oxo-L-lysinamide (at 37°C for 1 h, in 20 mM Tris buffer, pH 8.0, 0.5 mM EDTA and 0.035% SDS); Homo sapiens [Nakamura 2009]
- 0.00428 mM for N-(tert-butoxycarbonyl)-L-alanyl-N6-[(1R)-1-(dihydroxyboranyl)-3-methylbutyl]-N-(naphthalen-2-ylmethyl)-6-oxo-L-lysinamide (at 37°C for 1 h, in 20 mM Tris buffer, pH 8.0, 0.5 mM EDTA and 0.035% SDS); Homo sapiens [Nakamura 2009]
- 0.00451 mM for N2-(tert-butoxycarbonyl)-N4-[(1R)-1-(dihydroxyboranyl)-3-methylbutyl]-N1-(naphthalen-2-ylmethyl)-L-aspartamide (at 37°C for 1 h, in 20 mM Tris buffer, pH 8.0, 0.5 mM EDTA and 0.035% SDS); Homo sapiens [Nakamura 2009]
- 0.0058 mM for chymostatin (pH 7.6, 30°C); Bos taurus [Marasini 2017]
- 0.0065 mM for 2-(2-fluorophenyl)-4H-3,1-benzoxazin-4-one (pH 7.6, 30°C); Bos taurus [Marasini 2017]
- 0.008 mM for Acacia confusa chymotrypsin inhibitor; Homo sapiens [Lam 2010]
- 0.00824 mM for N-(2-methylphenyl)-2-oxo-1-pyrrolidine carboxamide (pH 7.6, 25°C); Bos taurus [Perveen 2014]
- 0.0099 mM for 2-(2-methoxyphenyl)-4H-3,1-benzoxazin-4-one (pH 7.6, 30°C); Bos taurus [Marasini 2017]
- 0.01 mM for N2-(tert-butoxycarbonyl)-N5-[(1R)-1-(dihydroxyboranyl)-3-methylbutyl]-N1-(naphthalen-2-ylmethyl)-L-glutamamide (at 37°C for 1 h, in 20 mM Tris buffer, pH 8.0, 0.5 mM EDTA and 0.035% SDS); Homo sapiens [Nakamura 2009]
- 0.0117 mM for 2-phenyl-4H-3,1-benzoxazin-4-one (pH 7.6, 30°C); Bos taurus [Marasini 2017]
- 0.0121 mM for 2-(2-thienyl)-4H-3,1-benzoxazin-4-one (pH 7.6, 30°C); Bos taurus [Marasini 2017]
- 0.0136 mM for N-(2-acetylphenyl)-N'-(3-methylphenyl) urea (pH 7.6, 25°C); Bos taurus [Perveen 2014]
- 0.0144 mM for 2-(4-methoxyphenyl)-4H-3,1-benzoxazin-4-one (pH 7.6, 30°C); Bos taurus [Marasini 2017]
- 0.0148 mM for trypsin-inhibitor; Bos taurus [Ye 2009]
- 0.0188 mM for 2-(2-bromophenyl)-4H-3,1-benzoxazin-4-one (pH 7.6, 30°C); Bos taurus [Marasini 2017]
- 0.0201 mM for 2-(4-methylphenyl)-4H-3,1-benzoxazin-4-one (pH 7.6, 30°C); Bos taurus [Marasini 2017]
- 0.0235 mM for 2-(2,6-difluorophenyl)-4H-3,1-benzoxazin-4-one (pH 7.6, 30°C); Bos taurus [Marasini 2017]
- 0.0238 mM for 2-(2-nitrophenyl)-4H-3,1-benzoxazin-4-one (pH 7.6, 30°C); Bos taurus [Marasini 2017]
- 0.0239 mM for 2-(3-methylphenyl)-4H-3,1-benzoxazin-4-one (pH 7.6, 30°C); Bos taurus [Marasini 2017]
- 0.025 mM for (methanethiolato)[2,2'-(thio-kappaS)bis[ethanethiolato-kappaS]] oxorhenium (V) (above 0.025 mM); Homo sapiens [Fricker 2008]
- 0.025 mM for (p-methoxyphenylthiolato-S)[2,6-bis[(mercapto-kappaS)methyl]pyridine-kappaN] oxorhenium(V) (above 0.025 mM); Homo sapiens [Fricker 2008]
- 0.025 mM for aceto[2,6-bis[(butylthio-jS)methyl]phenyl-kappaC]-,(SP-4-3)-palladium(II) (above 0.025 mM); Homo sapiens [Fricker 2008]
- 0.025 mM for chloro[2,2'-(thio-kappaS)bis[ethanethiolato-kappaS]] oxorhenium(V) (above 0.025 mM); Homo sapiens [Fricker 2008]
- 0.0263 mM for 2-(2,6-dimethoxyphenyl)-4H-3,1-benzoxazin-4-one (pH 7.6, 30°C); Bos taurus [Marasini 2017]
- 0.0282 mM for 2-(3-fluorophenyl)-4H-3,1-benzoxazin-4-one (pH 7.6, 30°C); Bos taurus [Marasini 2017]
- 0.0288 mM for 2-(2-methylphenyl)-4H-3,1-benzoxazin-4-one (pH 7.6, 30°C); Bos taurus [Marasini 2017]
- 0.0418 mM for 2-(3-chlorophenyl)-4H-3,1-benzoxazin-4-one (pH 7.6, 30°C); Bos taurus [Marasini 2017]
- 0.0941 mM for 2-(3-methylphenyl)-7-nitro-4H-3,1-benzoxazin-4-one (pH 7.6, 30°C); Bos taurus [Marasini 2017]
- 0.159 mM for 2-(4-fluorophenyl)-4H-3,1-benzoxazin-4-one (pH 7.6, 30°C); Bos taurus [Marasini 2017]
- 0.314 mM for 2-(3-nitrophenyl)-4H-3,1-benzoxazin-4-one (pH 7.6, 30°C); Bos taurus [Marasini 2017]
- 0.329 mM for 7-chloro-2-(2-fluorophenyl)-4H-3,1-benzoxazin-4-one (pH 7.6, 30°C); Bos taurus [Marasini 2017]

KM:
- Michaelis-Menten metabolic rate constants (Vmax and Km) are calculated by nonlinear regression for chymotrypsin, the Vmax is 97.97 nmol/l/min and Km is 7.84 microM; Bos taurus [Yang 2008]
- 0.0005 mM for succinyl-Leu-Leu-Val-Tyr-7-amido-4-methylcoumarin (chymotrypsin B, at pH 7.5 and 37°C); Carassius auratus [Yang 2009]
- 0.0009 mM for N-benzyloxycarbonyl-L-Phe-Ala-Thr-Phe-(p-NO2)-5-amido-2-nitrobenzoic acid; Bos taurus [Wysocka 2008]
- 0.001 mM for N-acetyl-L-Phe-Ala-Thr-Phe-(p-NO2)-5-amido-2-nitrobenzoic acid; Bos taurus [Wysocka 2008]
- 0.0013 mM for N-succinyl-Ala-Ala-Phe-7-amido-4-methylcoumarin; Diatraea saccharalis [Lopes 2009a]
- 0.0014 mM for succinyl-Leu-Leu-Val-Tyr-7-amido-4-methylcoumarin (chymotrypsin A, at pH 7.5 and 37°C); Carassius auratus [Yang 2009]
- 0.006 mM for N-succinyl-Ala-Ala-Phe-7-amido-4-methylcoumarin; Periplaneta americana [Lopes 2009a]
- 0.0074 mM for N-succinyl-Ala-Ala-Pro-Phe-p-nitroanilide (21°C, pH 8.3, 20 mM CaCl2); Bos taurus [Wesolowska 2001]
- 0.0087 mM for N-succinyl-Ala-Ala-Pro-Phe-p-nitroanilide (21°C, pH 8.3, 20 mM CaCl2, 3 M NaCl); Bos taurus [Wesolowska 2001]
- 0.01 mM for N-benzoyl-L-tyrosine 4-nitroanilide (presence of 7% dimethyl sulfoxide, pH 8.7, 25°C); Bos taurus [Moyano 2013]
- 0.01 mM for N-succinyl-Ala-Ala-Phe-7-amido-4-methylcoumarin; Tenebrio molitor [Lopes 2009a]
- 0.01 mM for N-succinyl-Leu-Tyr-7-amido-4-methylcoumarin; Periplaneta americana [Lopes 2009a]
- 0.0101 mM for N-acetyl-L-Phe-Ala-Thr-Phe-(p-CN)-5-amido-2-nitrobenzoic acid; Bos taurus [Wysocka 2008]
- 0.012 mM for N-succinyl-Ala-Ala-Pro-Phe-7-amido-4-methylcoumarin (pH 8.5, temperature not specified in the publication); Musca domestica [Tamaki 2012]
- 0.012 mM for N-succinyl-Leu-Leu-Val-Tyr-7-amido-4-methylcoumarin (pH 8.5, temperature not specified in the publication); Musca domestica [Tamaki 2012]
- 0.012 mM for succinyl-Ala-Ala-Pro-Tyr-7-amido-4-methylcoumarin (37°C, pH 8.0); Rattus norvegicus [Bodi 2001]
- 0.013 mM for N-succinyl-Ala-Ala-Phe-7-amido-4-methylcoumarin; Bos taurus [Lopes 2009a]
- 0.0177 mM for N-benzyloxycarbonyl-L-Phe-Ala-Thr-Tyr-5-amido-2-nitrobenzoic acid; Bos taurus [Wysocka 2008]
- 0.0191 mM for N-acetyl-L-Phe-Ala-Thr-Phe-5-amido-2-nitrobenzoic acid; Bos taurus [Wysocka 2008]
- 0.02 mM for N-succinyl-Ala-Ala-Pro-Met-p-nitroanilide (21°C, pH 8.3, 20 mM CaCl2, 3 M NaCl); Bos taurus [Wesolowska 2001]
- 0.02 mM for N-succinyl-Ala-Ala-Pro-Phe-p-nitroanilide (chymotrypsin 4); Struthio camelus [Zelazko 2008]
- 0.022 mM for N-succinyl-Leu-Tyr-7-amido-4-methylcoumarin; Bos taurus, Diatraea saccharalis [Lopes 2009a]
- 0.022 mM for succinyl-Ala-Ala-Pro-Phe-7-amido-4-methylcoumarin (37°C, pH 8.0); Rattus norvegicus [Bodi 2001]
- 0.022 mM for succinyl-L-Ala-L-Ala-L-Pro-L-Phe-4-nitroanilide (pH 8.5, 25°C); Sepia officinalis [Balti 2012]
- 0.023 mM for N-succinyl-Ala-Ala-Phe-7-amido-4-methylcoumarin; Spodoptera frugiperda [Lopes 2009a]
- 0.024 mM for N-succinyl-L-phenylalanine-4-nitroanilide (presence of 2 mM cetyltrimethylammonium bromide, 0.5 M 1-butyl-4-methylpyridinium chloride, pH 7.7, temperature not specified in the publication); Bos taurus [Cunha 2014]
- 0.025 mM for N-succinyl-Leu-Tyr-7-amido-4-methylcoumarin; Spodoptera frugiperda [Lopes 2009a]
- 0.0297 mM for p-nitrophenyl acetate (in the presence of 20 mM hexadecyltrimethylammonium bromide, at 25°C); Bos taurus [Celej 2004]
- 0.032 mM for 4-nitrophenyl benzoate (presence of 2.0 mM cetyltributylphosphonium bromide, pH 7.8, 27°C); Bos taurus [Verma 2011]
- 0.032 mM for N-succinyl-Leu-Tyr-7-amido-4-methylcoumarin; Tenebrio molitor [Lopes 2009a]
- 0.0346 mM for N-succinyl-Ala-Ala-Pro-Leu-4-nitroanilide (pH 8.5, temperature not specified in the publication); Musca domestica [Tamaki 2012]
- 0.035 mM for 4-nitrophenyl benzoate (presence of 2.0 mM cetyltrimethylammonium bromide, pH 7.8, 27°C); Bos taurus [Verma 2011]
- 0.044 mM for N-succinyl-L-Ala-Ala-Phe-p-nitroanilide (at 25°C); Bos taurus [Spreti 2008]
- 0.044 mM for N-succinyl-L-phenylalanine-4-nitroanilide (presence of 2 mM cetyltrimethylammonium bromide, 0.5 M 1-butyl-1-methylpyrrolidinium, pH 7.7, temperature not specified in the publication); Bos taurus [Cunha 2014]
- 0.044 mM for p-nitrophenyl acetate (at 25°C); Bos taurus [Celej 2004]
- 0.048 mM for 4-nitrophenyl benzoate (presence of 0.5 mM cetyltributylphosphonium bromide, pH 7.8, 27°C); Bos taurus [Verma 2011]
- 0.048 mM for succinyl-Ala-Ala-Pro-Phe-p-nitroanilide (at 30°C, chymotrypsin II); Sardinops caeruleus [Castillo-Yanez 2009]
- 0.05 mM for N-benzoyl-L-tyrosine-4-nitroanilide (presence of alpha,omega-alkanedyl-bis(hydroxyethylmethylcetyl) dibromide with a polymethylene spacer n-(CH2)10, pH 7.6, 25°C); Bos taurus [Valiullina 2014]
- 0.05 mM for N-succinyl-Ala-Ala-Pro-Phe-4-nitroanilide (alpha-chymotrypsin, unmodified); Bos taurus [Rodriguez-Martinez 2009]
- 0.052 mM for N-succinyl-Ala-Ala-Pro-Nle-p-nitroanilide (21°C, pH 8.3, 20 mM CaCl2, 3 M NaCl); Bos taurus [Wesolowska 2001]
- 0.053 mM for 4-nitrophenyl benzoate (pH 7.8, 27°C); Bos taurus [Verma 2011]
- 0.054 mM for succinyl-L-Ala-L-Ala-L-Pro-L-Leu-4-nitroanilide (pH 8.5, 25°C); Sepia officinalis [Balti 2012]
- 0.056 mM for N-benzoyl-L-tyrosine 4-nitroanilide (presence of 15% dimethyl sulfoxide, pH 8.7, 25°C); Bos taurus [Moyano 2013]
- 0.0598 mM for N-acetyl-L-Phe-Ala-Thr-Tyr-5-amido-2-nitrobenzoic acid; Bos taurus [Wysocka 2008]
- 0.06 mM for 4-nitrophenyl benzoate (presence of 0.5 mM cetyltrimethylammonium bromide, pH 7.8, 27°C); Bos taurus [Verma 2011]
- 0.062 mM for N-succinyl-L-phenylalanine-4-nitroanilide (presence of 2 mM cetyltrimethylammonium bromide, 0.5 M 1-hexyl-3-methylimidazolium chloride, pH 7.7, temperature not specified in the publication); Bos taurus [Cunha 2014]
- 0.0635 mM for N-acetyl-L-Phe-Ala-Thr-Phe-(p-NH2)-5-amido-2-nitrobenzoic acid; Bos taurus [Wysocka 2008]
- 0.065 mM for N-succinyl-L-phenylalanine-4-nitroanilide (presence of 2 mM cetyltrimethylammonium bromide, 0.5 M 1-butyl-3-methylimidazoliumchloride, pH 7.7, temperature not specified in the publication); Bos taurus [Cunha 2014]
- 0.067 mM for N-benzoyl-L-tyrosyl-ethyl ester (pH 8.0, 37°C); Bos taurus [Asgharzadeh 2019]
- 0.07 mM for N-benzoyl-L-tyrosine-4-nitroanilide (pH 7.6, 25°C); Bos taurus [Valiullina 2014]
- 0.07 mM for N-succinyl-Ala-Ala-Pro-Phe-4-nitroanilide (PEG2000-alpha-chymotrypsin, degree of PEGylation: 2.2); Bos taurus [Rodriguez-Martinez 2009]
- 0.07 mM for N-succinyl-Ala-Ala-Pro-Phe-4-nitroanilide (PEG700-alpha-chymotrypsin, degree of PEGylation: 3.8); Bos taurus [Rodriguez-Martinez 2009]
- 0.07 mM for succinyl-Ala-Ala-Pro-Phe-7-amido-4-methylcoumarin (in 100 mM HEPES buffer, 500 mM NaCl, pH 7.5, 9% dimethyl sulfoxide); Bos taurus [Pietrusewicz 2009]
- 0.072 mM for Suc-Ala-Ala-Pro-Phe-4-nitroanilide (pH 9.0, 25°C); Pterygoplichthys disjunctivus [Villalba-Villalba 2013]
- 0.074 mM for N-succinyl-L-Ala-Ala-Pro-p-nitroanilide (in 50 mM Tris-HCl pH 8.0 with 10 mM CaCl2, at 30 °C); Sardinops sagax [Castillo-Yanez 2006]
- 0.074 mM for succinyl-Ala-Ala-Pro-Phe-p-nitroanilide (at 30°C, chymotrypsin I); Sardinops caeruleus [Castillo-Yanez 2009]
- 0.08 mM for 4-nitrophenyl benzoate (presence of 2.0 mM cetyltriphenylphosphonium bromide, pH 7.8, 27°C); Bos taurus [Verma 2011]
- 0.08 mM for N-benzoyl-Tyr p-nitroanilide (enzyme form A and enzyme form B, at 25°C); Gadus morhua [Asgeirsson 1991]
- 0.08 mM for N-succinyl-Ala-Ala-Pro-Phe-4-nitroanilide (PEG2000-alpha-chymotrypsin, degree of PEGylation: 1.3); Bos taurus [Rodriguez-Martinez 2009]
- 0.08 mM for N-succinyl-Ala-Ala-Pro-Phe-4-nitroanilide (PEG5000-alpha-chymotrypsin, degree of PEGylation: 2.9); Bos taurus [Rodriguez-Martinez 2009]
- 0.08 mM for N-succinyl-Ala-Ala-Pro-Phe-4-nitroanilide (PEG5000-alpha-chymotrypsin, degree of PEGylation: 4.2); Bos taurus [Rodriguez-Martinez 2009]
- 0.08 mM for N-succinyl-Ala-Ala-Pro-Phe-4-nitroanilide (PEG5000-alpha-chymotrypsin, degree of PEGylation: 6.0); Bos taurus [Rodriguez-Martinez 2009]
- 0.08 mM for Nalpha-benzyloxycarbonyl-L-Tyr p-nitrophenyl ester; Bos taurus [Ascenzi 1982]
- 0.083 mM for N-benzoyl-L-tyrosine-4-nitroanilide (presence of alpha,omega-alkanedyl-bis(hydroxyethylmethylcetyl) dibromide with a polymethylene spacer n-(CH2)6, pH 7.6, 25°C); Bos taurus [Valiullina 2014]
- 0.0891 mM for N-acetyl-L-Phe-Ala-Thr-Pal-5-amido-2-nitrobenzoic acid; Bos taurus [Wysocka 2008]
- 0.09 mM for N-benzoyl-Tyr p-nitroanilide (enzyme form A, at 10°C); Gadus morhua [Asgeirsson 1991]
- 0.09 mM for N-succinyl-Ala-Ala-Pro-Phe-4-nitroanilide (PEG2000-alpha-chymotrypsin, degree of PEGylation: 4.2); Bos taurus [Rodriguez-Martinez 2009]
- 0.09 mM for Nalpha-benzyloxycarbonyl-L-Ala p-nitrophenyl ester (at pH 6.0); Bos taurus [Ascenzi 1982]
- 0.09 mM for succinyl-L-Ala-Ala-Pro-L-phenylalanine-p-nitroanilide (at 30°C); Bos taurus [Castillo-Yanez 2009]
- 0.098 mM for 4-nitrophenyl benzoate (presence of 0.5 mM cetyltriphenylphosphonium bromide, pH 7.8, 27°C); Bos taurus [Verma 2011]
- 0.1 mM for N-benzoyl-L-Tyr ethyl ester (enzyme form B, at 35°C); Gadus morhua [Asgeirsson 1991]
- 0.1 mM for N-succinyl-Ala-Ala-Pro-Phe-4-nitroanilide (PEG5000-alpha-chymotrypsin, degree of PEGylation: 1.3); Bos taurus [Rodriguez-Martinez 2009]
- 0.1 mM for Nalpha-benzyloxycarbonyl-L-Ala p-nitrophenyl ester (at pH 4.0); Bos taurus [Ascenzi 1982]
- 0.109 mM for N-succinyl-L-phenylalanine-4-nitroanilide (presence of 2 mM cetyltrimethylammonium bromide, 0.1 M 1-butyl-4-methylpyridinium chloride, pH 7.7, temperature not specified in the publication); Bos taurus [Cunha 2014]
- 0.11 mM for N-benzoyl-Tyr p-nitroanilide (at 10°C); Bos taurus [Asgeirsson 1991]
- 0.11 mM for N-benzoyl-Tyr p-nitroanilide (enzyme form B, at 10°C); Gadus morhua [Asgeirsson 1991]
- 0.11 mM for N-benzoyl-Tyr p-nitroanilide (enzyme form B, at 35°C); Gadus morhua [Asgeirsson 1991]
- 0.11 mM for N-succinyl-Ala-Ala-Pro-Phe-4-nitroanilide (PEG5000-alpha-chymotrypsin, degree of PEGylation: 7.6); Bos taurus [Rodriguez-Martinez 2009]
- 0.112 mM for N-succinyl-Ala-Ala-Pro-Phe-4-nitroanilide (pH 8.5, temperature not specified in the publication); Musca domestica [Tamaki 2012]
- 0.1131 mM for N-acetyl-L-Phe-Ala-Thr-Phe-(p-COOMe)-5-amido-2-nitrobenzoic acid; Bos taurus [Wysocka 2008]
- 0.12 mM for N-benzoyl-L-Tyr ethyl ester (enzyme form A, at 10°C); Gadus morhua [Asgeirsson 1991]
- 0.12 mM for N-benzoyl-L-tyrosine ethyl ester (25°C, pH 7.5); Bos taurus [Al-Ajlan 2000]
- 0.12 mM for succinyl-L-Ala-L-Ala-L-Pro-L-Phe-4-nitroanilide (pH 8.0, 25°C); Penaeus californiensis [Navarrete-del-Toro 2015]
- 0.1203 mM for N-acetyl-L-Phe-Ala-Thr-Phe-(p-guanidine)-5-amido-2-nitrobenzoic acid; Bos taurus [Wysocka 2008]
- 0.13 mM for benzoyl-Tyr ethyl ester; Bos taurus [Al-Ajlan 1997]
- 0.13 mM for N-benzoyl-L-tyrosine ethyl ester (25°C, pH 7.5); Camelus dromedarius [Al-Ajlan 2000]
- 0.14 mM for N-acetyl-L-tryptophan ethyl ester (25°C, pH 7.5); Camelus dromedarius [Al-Ajlan 2000]
- 0.14 mM for N-benzoyl-L-Tyr ethyl ester (enzyme form A, at 25°C); Gadus morhua [Asgeirsson 1991]
- 0.14 mM for N-benzoyl-Tyr p-nitroanilide (at 25°C); Bos taurus [Asgeirsson 1991]
- 0.14 mM for N-benzoyl-Tyr p-nitroanilide (enzyme form A, at 35°C); Gadus morhua [Asgeirsson 1991]
- 0.14 mM for N-succinyl-L-Ala-Ala-Pro-Phe-p-nitroanilide (at 25°C); Bos taurus [Spreti 2008]
- 0.15 mM for N-succinyl-Ala-Ala-Pro-Phe-4-nitroanilide (PEG2000-alpha-chymotrypsin, degree of PEGylation: 8.4); Bos taurus [Rodriguez-Martinez 2009]
- 0.15 mM for N-succinyl-Ala-Ala-Pro-Phe-4-nitroanilide (PEG700-alpha-chymotrypsin, degree of PEGylation: 7.9); Bos taurus [Rodriguez-Martinez 2009]
- 0.16 mM for N-benzoyl-L-tyrosine 4-nitroanilide (water-dimethyl sulfoxide mixture encapsulated in 1,4-bis-2-ethylhexylsulfosuccinate/n-heptane reverse micelles, 7% dimethyl sulfoxide-water, pH 8.7, 25°C); Bos taurus [Moyano 2013]
- 0.16 mM for N-succinyl-Ala-Ala-Pro-Nva-p-nitroanilide (21°C, pH 8.3, 20 mM CaCl2, 3 M NaCl); Bos taurus [Wesolowska 2001]
- 0.17 mM for acetyl-L-Trp ethyl ester; Bos taurus [Al-Ajlan 1997]
- 0.17 mM for N-benzoyl-L-Tyr ethyl ester (enzyme form A, at 35°C); Gadus morhua [Asgeirsson 1991]
- 0.18 mM for N-benzoyl-L-tyrosine 4-nitroanilide (water-dimethyl sulfoxide mixture encapsulated in 1,4-bis-2-ethylhexylsulfosuccinate/n-heptane reverse micelles, 20% dimethyl sulfoxide-water, pH 8.7, 25°C); Bos taurus [Moyano 2013]
- 0.19 mM for N-acetyl-L-tryptophan ethyl ester (25°C, pH 7.5); Bos taurus [Al-Ajlan 2000]
- 0.19 mM for N-succinyl-Ala-Ala-Pro-Phe-4-nitroanilide (PEG2000-alpha-chymotrypsin, degree of PEGylation: 9.1); Bos taurus [Rodriguez-Martinez 2009]
- 0.2 mM for N-benzoyl-L-Tyr ethyl ester (enzyme form B, at 25°C or 10°C); Gadus morhua [Asgeirsson 1991]
- 0.2 mM for N-succinyl-Ala-Ala-Pro-Phe-p-nitroanilide; Spodoptera frugiperda [Lopes 2009a]
- 0.21 mM for N-benzoyl-Tyr p-nitroanilide (at 35°C); Bos taurus [Asgeirsson 1991]
- 0.24 mM for N-benzoyl-L-Tyr ethyl ester (at 35°C); Bos taurus [Asgeirsson 1991]
- 0.254 mM for N-succinyl-L-phenylalanine-4-nitroanilide (presence of 2 mM cetyltrimethylammonium bromide, 0.1 M 1-hexyl-3-methylimidazolium chloride, pH 7.7, temperature not specified in the publication); Bos taurus [Cunha 2014]
- 0.26 mM for N-succinyl-Ala-Ala-Pro-Leu-p-nitroanilide (21°C, pH 8.3, 20 mM CaCl2); Bos taurus [Wesolowska 2001]
- 0.27 mM for N-benzoyl-L-Tyr ethyl ester (at 25°C or at 10°C); Bos taurus [Asgeirsson 1991]
- 0.28 mM for succinyl-L-Ala-Ala-Pro-L-Phe-4-nitroanilide (pH 8.0, 25°C); Panulirus interruptus [Bibo-Verdugo 2015]
- 0.3 mM for N-succinyl-Ala-Ala-Pro-Phe-p-nitroanilide; Tenebrio molitor [Lopes 2009a]
- 0.303 mM for N-succinyl-L-phenylalanine-4-nitroanilide (presence of 2 mM cetyltrimethylammonium bromide, 0.1 M 1-butyl-3-methylimidazoliumchloride, pH 7.7, temperature not specified in the publication); Bos taurus [Cunha 2014]
- 0.32 mM for N-glutaryl-L-Phe-p-nitroanilide (25°C, pH 7.75); Bos taurus [Spreti 2001]
- 0.32 mM for N-succinyl-Ala-Ala-Pro-Arg-p-nitroanilide (21°C, pH 8.3, 20 mM CaCl2, 3 M NaCl); Bos taurus [Wesolowska 2001]
- 0.32 mM for N-succinyl-Ala-Ala-Pro-Lys-p-nitroanilide (21°C, pH 8.3, 20 mM CaCl2, 3 M KCl); Bos taurus [Wesolowska 2001]
- 0.359 mM for N-succinyl-L-phenylalanine-4-nitroanilide (presence of 2 mM cetyltrimethylammonium bromide, pH 7.7, temperature not specified in the publication); Bos taurus [Cunha 2014]
- 0.36 mM for N-glutaryl-L-Phe-p-nitroanilide (25°C, pH 7.75, in the presence of 10 mM tetrabutylammonium bromide); Bos taurus [Spreti 2001]
- 0.37 mM for N-succinyl-Ala-Ala-Pro-Met-p-nitroanilide (21°C, pH 8.3, 20 mM CaCl2); Bos taurus [Wesolowska 2001]
- 0.375 mM for N-succinyl-L-phenylalanine-4-nitroanilide (presence of 2 mM cetyltrimethylammonium bromide, 0.1 M 1-butyl-1-methylpyrrolidinium, pH 7.7, temperature not specified in the publication); Bos taurus [Cunha 2014]
- 0.4 mM for N-succinyl-Ala-Phe-Ala (30°C, pH 8.0, determined by competition with N-succinyl-Ala-Phe-p-nitroanilide); Bos taurus [Case 2003]
- 0.4 mM for Nalpha-tosyl-L-Tyr benzyl ester; Bos taurus [Ascenzi 1982]
- 0.44 mM for benzoyl-4-guanidinophenyl ester (25°C, pH 7.6); Bos taurus [Gunther 2000]
- 0.44 mM for N-glutaryl-L-phenylalanine-4-nitroanilide (pH 7.75, 25°C); Bos taurus [De Matteis 2016]
- 0.44 mM for N-succinyl-Ala-Ala-Pro-Leu-p-nitroanilide (21°C, pH 8.3, 20 mM CaCl2, 3 M NaCl); Bos taurus [Wesolowska 2001]
- 0.48 mM for N-succinyl-Ala-Phe-Ala (30°C, pH 8.0, HPLC-based assay); Bos taurus [Case 2003]
- 0.49 mM for N-succinyl-Ala-Ala-Pro-Lys-p-nitroanilide (21°C, pH 8.3, 20 mM CaCl2, 800 mM NaF); Bos taurus [Wesolowska 2001]
- 0.5 mM for 4-nitrophenyl acetate (5 mM sodium 1,4-bis(2-ethylhexyl)sulfosuccinate, ratio [H2O]/[sodium 1,4-bis(2-ethylhexyl)sulfosuccinate] = 20, pH 7.8, 27°C); Bos taurus [Verma 2013]
- 0.5 mM for N-succinyl-Ala-Ala-Pro-Phe-p-nitroanilide; Bos taurus, Diatraea saccharalis [Lopes 2009a]
- 0.51 mM for N-succinyl-Ala-Ala-Pro-Lys-p-nitroanilide (21°C, pH 8.3, 20 mM CaCl2, 3 M NaCl); Bos taurus [Wesolowska 2001]
- 0.57 mM for N-acetyl-L-tyrosine ethyl ester (25°C, pH 7.5); Camelus dromedarius [Al-Ajlan 2000]
- 0.58 mM for N-succinyl-Ala-Ala-Pro-Nle-p-nitroanilide (21°C, pH 8.3, 20 mM CaCl2); Bos taurus [Wesolowska 2001]
- 0.59 mM for Ala-Ala-Phe-7-amido-4-methylcoumarin (pH 7.8, temperature not specified in the publication, enzyme adsorbed silica particles); Bos taurus [Schuabb 2016]
- 0.61 mM for N-succinyl-Ala-Ala-Pro-Lys-p-nitroanilide (21°C, pH 8.3, 20 mM CaCl2, 3 M NaBr); Bos taurus [Wesolowska 2001]
- 0.62 mM for Nalpha-benzyloxycarbonyl-L-Lys p-nitrophenyl ester (at pH 6.0); Bos taurus [Ascenzi 1982]
- 0.64 mM for benzoyl-Tyr ethyl ester; Camelus bactrianus [Al-Ajlan 1997]
- 0.64 mM for Nalpha-benzyloxycarbonyl-L-Lys p-nitrophenyl ester (at pH 4.0); Bos taurus [Ascenzi 1982]
- 0.7 mM for 4-nitrophenyl acetate (25 mM sodium 1,4-bis(2-ethylhexyl)sulfosuccinate, ratio [H2O]/[sodium 1,4-bis(2-ethylhexyl)sulfosuccinate] = 20, pH 7.8, 27°C); Bos taurus [Verma 2013]
- 0.7 mM for 4-nitrophenyl acetate (5 mM sodium 1,4-bis(2-ethylhexyl)sulfosuccinate, ratio [H2O]/[sodium 1,4-bis(2-ethylhexyl)sulfosuccinate] = 10, pH 7.8, 27°C); Bos taurus [Verma 2013]
- 0.7 mM for 4-nitrophenyl acetate (5 mM sodium 1,4-bis(2-ethylhexyl)sulfosuccinate, ratio [H2O]/[sodium 1,4-bis(2-ethylhexyl)sulfosuccinate] = 5, pH 7.8, 27°C); Bos taurus [Verma 2013]
- 0.8 mM for succinyl-Leu-Leu-Val-Tyr-7-amido-4-methylcoumarin (at pH 7.5 and 37°C); Bos taurus [Yang 2009]
- 0.82 mM for 4-nitrophenyl acetate (25 mM sodium 1,4-bis(2-ethylhexyl)sulfosuccinate, ratio [H2O]/[sodium 1,4-bis(2-ethylhexyl)sulfosuccinate] = 5, pH 7.8, 27°C); Bos taurus [Verma 2013]
- 0.92 mM for N-succinyl-Ala-Ala-Pro-Lys-p-nitroanilide (21°C, pH 8.3, 20 mM CaCl2, 3 M LiCl); Bos taurus [Wesolowska 2001]
- 0.939 mM for N-alpha-benzoyl-DL-arginine-p-nitroanilide; Bos taurus [Zelazko 2008]

References:
[Ascenzi 1982] Ascenzi, P.; Menegatti, E.; Guarneri, M.; Bortolotti, F.; Antonini, E. Catalytic properties of serine proteases. 2. Comparison between human urinary kallikrein and human urokinase, bovine beta-trypsin, bovine thrombin, and bovine alpha-chymotrypsin (1982), Biochemistry, 21, 2483-2490.
[Asgeirsson 1991] Asgeirsson, B.; Bjarnason, J.B. Structural and kinetic properties of chymotrypsin from atlantic cod (Gadus morhua). Comparison with bovine chymotrypsin (1991), Comp. Biochem. Physiol. B, 99B, 327-335.
[Al-Ajlan 1997] Al-Ajlan, A.; Bailey, G.S. Purification and partial characterization of camel anionic chymotrypsin (1997), Arch. Biochem. Biophys., 348, 363-368.
[Djurdjevic-Pahl 2002] Djurdjevic-Pahl, A.; Hewage, C.; Malthouse, J.P. 13C-NMR study of the inhibition of delta-chymotrypsin by a tripeptide-glyoxal inhibitor (2002), Biochem. J., 362, 339-347.
[Case 2003] Case, A.; Huskey, W.P.; Stein, R.L. Enzymatic reaction of silent substrates: kinetic theory and application to the serine protease chymotrypsin (2003), Biochemistry, 42, 4727-4732.
[Wesolowska 2001] Wesolowska, O.; Krokoszynska, I.; Krowarsch, D.; Otlewski, J. Enhancement of chymotrypsin-inhibitor/substrate interactions by 3 M NaCl (2001), Biochim. Biophys. Acta, 1545, 78-85.
[Smoum 2003] Smoum, R.; Rubinstein, A.; Srebnik, M. A study of the effect on nucleophilic hydrolytic activity of pancreatic elastase, trypsin, chymotrypsin, and leucine aminopeptidase by boronic acids in the presence of arabinogalactan: a subsequent study on the hydrolytic activity of chymotrypsin by boronic acids in the presence of mono-, di-, and trisaccharides (2003), Bioorg. Chem., 31, 464-474.
[Gunther 2000] Gunther, R.; Thust, S.; Hofmann, H.J.; Bordusa, F. Trypsin-specific acyl-4-guanidinophenyl esters for alpha-chymotrypsin-catalysed reactions computational predictions, hydrolyses, and peptide bond formation (2000), Eur. J. Biochem., 267, 3496-3501.
[Bodi 2001] Bodi, A.; Kaslik, G.; Venekei, I.; Graf, L. Structural determinants of the half-life and cleavage site preference in the autolytic inactivation of chymotrypsin (2001), Eur. J. Biochem., 268, 6238-6246.
[Spreti 2001] Spreti, N.; Di Profio, P.; Marte, L.; Bufali, S.; Brinchi, L.; Savelli, G. Activation and stabilization of alpha-chymotrypsin by cationic additives (2001), Eur. J. Biochem., 268, 6491-6497.
[Al-Ajlan 2000] Al-Ajlan, A.; Bailey, G.S. Purification and characterization of cationic chymotrypsin from the pancreas of the Arabian camel (Camelus dromedarius) (2000), Mol. Cell. Biochem., 203, 73-78.
[Rajic 2001] Rajic, A.; Akihisa, T.; Ukiya, M.; Yasukawa, K.; Sandeman, R.M.; Chandler, D.S.; Polya, G.M. Inhibition of trypsin and chymotrypsin by anti-inflammatory triterpenoids from Compositae flowers (2001), Planta Med., 67, 599-604.
[Celej 2004] Celej, M.S.; Dandrea, M.G.; Campana, P.T.; Fidelio, G.D.; Bianconi, M.L. Superactivity and conformational changes on alpha-chymotrypsin upon interfacial binding to cationic micelles (2004), Biochem. J., 378, 1059-1066.
[Castillo-Yanez 2006] Castillo-Yanez, F.J.; Pacheco-Aguilar, R.; Garcia-Carreno, F.L.; de los Angeles Navarrete-Del Toro, M.; Lopez, M.F. Purification and biochemical characterization of chymotrypsin from the viscera of Monterey sardine (Sardinops sagax caeruleus) (2006), Food Chem., 99, 252-259.
[Spink 2007b] Spink, E.; Cosgrove, S.; Rogers, L.; Hewage, C.; Malthouse, J.P. 13C and 1H NMR studies of ionizations and hydrogen bonding in chymotrypsin-glyoxal inhibitor complexes (2007), J. Biol. Chem., 282, 7852-7861.
[Spreti 2008] Spreti, N.; Mancini, M.V.; Germani, R.; Di Profio, P.; Savelli, G. Substrate effect on alpha-chymotrypsin activity in aqueous solutions of "big-head" ammonium salts (2008), J. Mol. Catal. B, 50, 1-6.
[Wysocka 2008] Wysocka, M.; Lesner, A.; Legowska, A.; Ja?kiewicz, A.; Miecznikowska, H.; Rolka, K. Designing of substrates and inhibitors of bovine alpha-chymotrypsin with synthetic phenylalanine analogues in position P(1) (2008), Protein Pept. Lett., 15, 260-264.
[Lopes 2009a] Lopes, A.R.; Sato, P.M.; Terra, W.R. Insect chymotrypsins: chloromethyl ketone inactivation and substrate specificity relative to possible coevolutional adaptation of insects and plants (2009), Arch. Insect Biochem. Physiol., 70, 188-203.
[Rodriguez-Martinez 2009] Rodriguez-Martinez, J.A.; Rivera-Rivera, I.; Sola, R.J.; Griebenow, K. Enzymatic activity and thermal stability of PEG-alpha-chymotrypsin conjugates (2009), Biotechnol. Lett., 31, 883-887.
[Zelazko 2008] Zelazko, M.; Chrzanowska, J.; Polanowski, A. Pancreatic proteolytic enzymes of ostrich purified on immobilized protein inhibitors. Characterization of a new form of chymotrypsin (Chtr1) (2008), Comp. Biochem. Physiol. B, 151, 102-109.
[Linington 2008] Linington, R.G.; Edwards, D.J.; Shuman, C.F.; McPhail, K.L.; Matainaho, T.; Gerwick, W.H. Symplocamide A, a potent cytotoxin and chymotrypsin inhibitor from the marine Cyanobacterium Symploca sp (2008), J. Nat. Prod., 71, 22-27.
[Ye 2009] Ye, X.; Bun Ng, T. A trypsin-chymotrypsin inhibitor with antiproliferative activity from small glossy black soybeans (2009), Planta Med., 75, 550-556.
[Yang 2008] Yang, Q.; Sun, L.; Zhang, D.; Qian, J.; Sun, Y.; Ma, L.; Sun, J.; Hu, X.; Tan, W.; Wang, W.; Zhu, C. Partial characterization of deltamethrin metabolism catalyzed by chymotrypsin (2008), Toxicol. In Vitro, 22, 1528-1533.
[Fricker 2008] Fricker, S.P.; Mosi, R.M.; Cameron, B.R.; Baird, I.; Zhu, Y.; Anastassov, V.; Cox, J.; Doyle, P.S.; Hansell, E.; Lau, G.; Langille, J.; Olsen, M.; Qin, L.; Skerlj, R.; Wong, R.S.; Santucci, Z.; McKerrow, J.H. Metal compounds for the treatment of parasitic diseases (2008), J. Inorg. Biochem., 102, 1839-1845.
[Nakamura 2009] Nakamura, H.; Watanabe, M.; Ban, H.S.; Nabeyama, W.; Asai, A. Synthesis and biological evaluation of boron peptide analogues of Belactosin C as proteasome inhibitors (2009), Bioorg. Med. Chem. Lett., 19, 3220-3224.
[Dutta 2009] Dutta, S.; Basak, A.; Dasgupta, S. Design and synthesis of enediyne-peptide conjugates and their inhibiting activity against chymotrypsin (2009), Bioorg. Med. Chem., 17, 3900-3908.
[Castillo-Yanez 2009] Castillo-Yanez, F.; Pacheco-Aguilar, R.; Lugo-Sanchez, M.; Garcia-Sanchez, G.; Quintero-Reyes, I. Biochemical characterization of an isoform of chymotrypsin from the viscera of Monterey sardine (Sardinops sagax caerulea), and comparison with bovine chymotrypsin (2009), Food Chem., 112, 634-639.
[Yang 2009] Yang, F.; Su, W.; Lu, B.; Wu, T.; Sun, L.; Hara, K.; Cao, M. Purification and characterization of chymotrypsins from the hepatopancreas of crucian carp (Carassius auratus) (2009), Food Chem., 116, 860-866.
[Abbasi 2009] Abbasi, M.A.; Lodhi, M.A.; Ahmad, V.U.; Choudhary, M.I. Kinetics studies on the lignan class of natural compounds that inhibits alpha-chymotrypsin (2009), J. Asian Nat. Prod. Res., 11, 933-939.
[Pietrusewicz 2009] Pietrusewicz, E.; Sienczyk, M.; Oleksyszyn, J. Novel diphenyl esters of peptidyl alpha-aminoalkylphosphonates as inhibitors of chymotrypsin and subtilisin (2009), J. Enzyme Inhib. Med. Chem., 24, 1229-1236.
[Gesner-Apter 2009] Gesner-Apter, S.; Carmeli, S. Protease inhibitors from a water bloom of the cyanobacterium Microcystis aeruginosa (2009), J. Nat. Prod., 72, 1429-1436.
[Lam 2010] Lam, S.K.; Ng, T.B. A dimeric high-molecular-weight chymotrypsin inhibitor with antitumor and HIV-1 reverse transcriptase inhibitory activities from seeds of Acacia confusa (2010), Phytomedicine, 17, 621-625.
[Cunha 2014] Cunha, E.; Passos, M.L.; Pinto, P.C.; Saraiva, M.L. Improved activity of alpha-chymotrypsin in mixed micelles of cetyltrimethylammonium bromide (CTAB) and ionic liquids: a kinetic study resorting to sequential injection analysis (2014), Colloids Surf. B Biointerfaces, 118, 172-178.
[Villalba-Villalba 2013] Villalba-Villalba, A.G.; Ramirez-Suarez, J.C.; Pacheco-Aguilar, R.; Valenzuela-Soto, E.M.; Lugo-Sanchez, M.E.; Figueroa-Soto, C.G. Purification and characterization of chymotrypsin from viscera of vermiculated sailfin catfish, Pterygoplichthys disjunctivus, Weber, 1991 (2013), Fish Physiol. Biochem., 39, 121-130.
[Balti 2012] Balti, R.; Bougherra, F.; Bougatef, A.; Hayet, B.; Nedjar-Arroume, N.; Dhulster, P.; Guillochon, D.; Nasri, M. Chymotrypsin from the hepatopancreas of cuttlefish (Sepia officinalis) with high activity in the hydrolysis of long chain peptide substrates: Purification and biochemical characterisation (2012), Food Chem., 130, 475-484.
[Navarrete-del-Toro 2015] Navarrete-del-Toro, M.A.; Garcia-Carreno, F.L.; Hernandez-Cortes, P.; Molnar, T.; Graf, L. Biochemical characterisation of chymotrypsin from the midgut gland of yellowleg shrimp, Penaeus californiensis (2015), Food Chem., 173, 147-155.
[Tamaki 2012] Tamaki, F.K.; Padilha, M.H.; Pimentel, A.C.; Ribeiro, A.F.; Terra, W.R. Properties and secretory mechanism of Musca domestica digestive chymotrypsin and its relation with Drosophila melanogaster homologs (2012), Insect Biochem. Mol. Biol., 42, 482-490.
[Verma 2013] Verma, S.; Ghosh, K. Activity, stability and kinetic parameters for alpha-chymotrypsin catalysed reactions in AOT/isooctane reverse micelles with nonionic and zwitterionic mixed surfactants (2013), J. Chem. Sci., 125, 875-882.
[Valiullina 2014] Valiullina, Y.; Ermakova, E.; Faizullin, D.; Mirgorodskaya, A.; Zuev, Y. Structure and properties of complexes of α-chymotrypsin with hydroxyl-containing gemini dicationic surfactants with a spacer moiety of varying length (2014), J. Struct. Chem., 55, 1556-1564.
[Verma 2011] Verma, S.; Ghosh, K. Effect of cationic surfactants on the enzymatic activity of alpha-chymotrypsin (2011), Kinet. Catal., 52, 6-10.
[Moyano 2013] Moyano, F.; Setien, E.; Silber, J.J.; Correa, N.M. Enzymatic hydrolysis of N-benzoyl-L-tyrosine p-nitroanilide by ?-chymotrypsin in DMSO-water/AOT/n-heptane reverse micelles. A unique interfacial effect on the enzymatic activity (2013), Langmuir, 29, 8245-8254.
[Perveen 2014] Perveen, S.; Mustafa, S.; Latif, M.; Iqbal, L.; Usmani, T.; Khan, K.; Voelter, W. Unsymmetrical 1,3-disubstituted urea derivatives as alpha-chymotrypsin inhibitors (2014), Med. Chem. Res., 23, 3585-3592.
[Marasini 2017] Marasini, B.P.; Rahim, F.; Perveen, S.; Karim, A.; Mohammed Khan, K.; Atta-Ur-Rahman, K.; Choudhary, M.I. Synthesis, structure-activity relationships studies of benzoxazinone derivatives as alpha-chymotrypsin inhibitors (2017), Bioorg. Chem., 70, 210-221 .
[Schuabb 2016] Schuabb, V.; Winter, R.; Czeslik, C. Improved activity of alpha-chymotrypsin on silica particles - A high-pressure stopped-flow study (2016), Biophys. Chem., 218, 1-6 .
[Asgharzadeh 2019] Asgharzadeh, S.; Shareghi, B.; Farhadian, S. Experimental and theoretical investigations on the interaction of L-methionine molecules with alpha-chymotrypsin in the aqueous solution using various methods (2019), Int. J. Biol. Macromol., 131, 548-556 .
[Bibo-Verdugo 2015] Bibo-Verdugo, B.; Rojo-Arreola, L.; Navarrete-del-Toro, M.A.; Garcia-Carreno, F. A chymotrypsin from the digestive tract of California Spiny Lobster, Panulirus interruptus purification and biochemical characterization (2015), Mar. Biotechnol., 17, 416-427 .
[Mazur-Marzec 2018] Mazur-Marzec, H.; Fidor, A.; Ceglowska, M.; Wieczerzak, E.; Kropidlowska, M.; Goua, M.; Macaskill, J.; Edwards, C. Cyanopeptolins with trypsin and chymotrypsin inhibitory activity from the cyanobacterium Nostoc edaphicum CCNP1411 (2018), Mar. Drugs, 16, E220 .
[De Matteis 2016] De Matteis, L.; Di Renzo, F.; Germani, R.; Goracci, L.; Spreti, N.; Tiecco, M. alpha-Chymotrypsin superactivity in quaternary ammonium salt solution Kinetic and computational studies (2016), RSC Adv., 6, 46202-46211 .